# ASH2L-RBBP5-WDR5-ZNF335 complex

Organism: Homo sapiens
Source: CORUM
Cell line: 293T cells, HeLa S3 cells
Purification: affinity chromatography technology; molecular sieving
Reference: PMID 19131338

The isolated NIF-1 complex contains a H3 methyltransferase activity that methylates one or more residues other than H3-Lys-4 (H3K4).

Subunits (4):
- ASH2L (ASH2 like, histone lysine methyltransferase complex subunit): Set1/Ash2 histone methyltransferase complex subunit ASH2
- RBBP5 (RB binding protein 5, histone lysine methyltransferase complex subunit): Retinoblastoma-binding protein 5
- WDR5 (WD repeat domain 5): WD repeat-containing protein 5
- ZNF335 (zinc finger protein 335): Zinc finger protein 335

Functions: histone H3 methyltransferase activity
